Signed pathway graph from BioCarta. Organism: Homo sapiens.

- KEAP1 is released or formed from Nrf2/Keap1
- ROS activates or gives rise to (+) PKC
- NFE2L2 is released or formed from PKC, Nrf2/Keap1
- NFE2L2 activates or gives rise to (+) NFE2L2
- Nrf2/Small Mafs is a complex of Small Mafs, NFE2L2
- Nrf2/bZip is a complex of bZip, NFE2L2
- Nrf2/bZip activates transcription of (+) AKR7A2; GSTA2; POR; UGT1A6; gamma-glutyamylcysteine synthase; Heme oxygenase; CRYZ

Genes (8): AKR7A2, CRYZ, GSTA2, KEAP1, NFE2L2, POR, PRRT2, UGT1A6

Pathway: oxidative stress induced gene expression via nrf2